Data on one enzyme class from the literature (BRENDA)
Reaction: L-leucyl-tRNALeu + N-terminal L-arginyl-[protein] = tRNALeu + N-terminal L-leucyl-L-arginyl-[protein]
Reaction and mechanism in Escherichia coli: L-leucyl-tRNALeu + N-terminal L-lysyl-[protein] = tRNALeu + N-terminal L-leucyl-L-lysyl-[protein] (the electron relay from Asp 186 to Gln 188 helps Gln 188 to attract a proton from the a-amino group of the N-terminal Arg of the acceptor peptide. This generates the attacking nucleophile for the carbonyl carbon of the aminoacyl bond of the aminoacyl-tRNA, thus facilitating peptide-bond formation) [Watanabe 2007]
Natural substrates and products in Escherichia coli: L-leucyl-tRNALeu + protein -> tRNALeu + L-leucyl-protein [Ebhardt 2009]; L-phenylalanyl-tRNA + protein -> tRNA + L-phenylalanyl-protein [Ebhardt 2009]; L-phenylalanyl-tRNA(Leu) + L-arginyl-peptide -> tRNA(Leu) + L-phenylalanyl-L-arginyl-protein [Fung 2011]; L-phenylalanyl-tRNA(Phe) + L-arginyl-peptide -> tRNA(Phe) + L-phenylalanyl-L-arginyl-protein [Fung 2011]; L-leucyl-tRNALeu + protein -> tRNALeu + L-leucyl-[protein] [Fung 2014a]; L-phenylalanyl-tRNAPhe + protein -> tRNAPhe + L-phenylalanyl-[protein] [Fung 2014a]; L-leucyl-tRNALeu + N-terminal L-arginyl-[protein] -> tRNALeu + N-terminal L-leucyl-L-arginyl-[protein] [Fung 2015]; L-leucyl-tRNALeu + N-terminal L-lysyl-[protein] -> tRNALeu + N-terminal L-leucyl-L-lysyl-[protein] [Fung 2015]; in vivo, the dominating modification is leucylation of the N-terminus of the substrate protein [Fung 2015]
Substrates and products in Escherichia coli: L-leucyl-tRNALeu + protein -> tRNALeu + L-leucyl-protein (acceptor protein: bovine serum albumin) [Leibowitz 1969, Leibowitz 1970]; L-phenylalanyl-tRNA + acceptor protein -> tRNA + L-phenylalanyl-protein [Leibowitz 1969, Soffer 1973, Deutch 1984, Scarpulla 1976, Abrahamochkin 1995, Abramochkin 1996, Ichetovkin 1997]; L-leucyl-tRNALeu + protein -> tRNALeu + L-leucyl-protein (incorporation of Leu into the peptide linkage with the amino-terminal aspartic acid of albumin) [Leibowitz 1970]; L-phenylalanyl-tRNA + acceptor protein -> tRNA + L-phenylalanyl-protein (incorporation of Phe into the peptide linkage with the amino-terminal aspartic acid of albumin) [Leibowitz 1970]; L-leucyl-tRNALeu + protein -> tRNALeu + L-leucyl-protein (acceptor protein: alphaS1-casein) [Soffer 1973]; L-leucyl-tRNALeu + protein -> tRNALeu + L-leucyl-protein (all peptides containing a NH2-terminal L-Arg or Lys residue function as acceptor, however D-Arg-D-Val is inactive) [Soffer 1973]; L-leucyl-tRNALeu + protein -> tRNALeu + L-leucyl-protein (basic NH2-terminal is absolute determinant of specificity) [Soffer 1973, Scarpulla 1976]; L-phenylalanyl-tRNA + Lys-Ala-Ala -> Phe-Lys-Ala-Ala + tRNA [Soffer 1973]; L-leucyl-tRNALeu + protein -> tRNALeu + L-leucyl-protein (acceptors with arginine or lysine as initial NH2-terminal residue) [Deutch 1984]; L-leucyl-tRNALeu + protein -> tRNALeu + L-leucyl-protein (dipeptide specificity) [Scarpulla 1976]; L-methionyl-tRNA + acceptor protein -> tRNA + L-methionyl-protein (methionyl-tRNAmMet preferred to methionyl-tRNAfMet. Peptides containing a basic amino acid at the NH2-terminus function as acceptors) [Scarpulla 1976]; L-leucyl-tRNALeu + protein -> tRNALeu + L-leucyl-protein [Abrahamochkin 1995, Ichetovkin 1997, Kaji 1965a]; L-methionyl-tRNA + acceptor protein -> tRNA + L-methionyl-protein [Abrahamochkin 1995, Ichetovkin 1997]; L-Trp-tRNATrp + acceptor protein -> tRNATrp + L-Trp-[acceptor protein] [Abrahamochkin 1995]; L-leucyl-tRNALeu + protein -> tRNALeu + L-leucyl-protein (the association of the Leu-tRNA-enzyme complex is diffusion controlled) [Abramochkin 1996]; L-methionyl-tRNA + acceptor protein -> tRNA + L-methionyl-protein (wild-type Met-tRNAMetm (CAU anticodon) and mischarged Met-tRNAVal-1 (CAU anticodon) are substrates for LF-transferase during the NH2-terminal aminoacylation of alpha-casein) [Abramochkin 1996]; no activity with Val-tRNAVal-1 (UAC anticodon), Val-tRNAMetm (UAC anticodon), and Arg-tRNAMetm [Abramochkin 1996]
Substrates and products in Escherichia coli: substrate recognition. Vatiants of the enzyme, lacking either 33 or 78 N-terminal residues, retain measurable peptidyltransferase activity and wild type substrate specificity [Ichetovkin 1997]; L-phenylalanyl + acceptor protein -> tRNA + L-phenylalanyl-protein [Kaji 1965a]; L-Trp + acceptor protein -> tRNA + L-Trp [Kaji 1965a]; L-leucyl-tRNALeu + protein -> tRNALeu + L-leucyl-protein (the major portion of L-Leu incorporation is an addition of amino acid to the NH2 group of a preformed acceptor or to a Lys NH2 group in the internal linkage, The NH2 group addition involving ribosomes is dependent on aminoacyl S-RNA, soluble enzymes, and the acceptor substance on ribosomes) [Kaji 1965b]; L-leucyl-tRNALeu + protein -> tRNALeu + L-leucyl-protein (the major portion of L-Leu incorporation is an addition of amino acid to the NH2 group of a preformed acceptor or to a Lys NH2 group in the internal linkage. The NH2 group addition involving ribosomes is dependent on aminoacyl S-RNA, soluble enzymes, and the acceptor substance on ribosomes) [Momose 1966]; L-phenylalanyl + acceptor protein -> tRNA + L-phenylalanyl-protein (the major portion of L-Phe incorporation is an addition of amino acid to the NH2 group of a preformed acceptor or to a Lys NH2 group in the internal linkage. The NH2 group addition involving ribosomes is dependent on aminoacyl S-RNA, soluble enzymes, and the acceptor substance on ribosomes) [Momose 1966]; 1-naphthylalanyl-tRNA + L-Lys-SoCBM13 -> 1-naphthylalanyl-L-Lys-SoCBM13 + tRNA (a xylan binding domain with N-terminal Lys. Introduction of 1-naphthylalanine is more difficult than of 2-naphthylalanine) [Taki 2006]; 2-naphthylalanyl-tRNA + L-Lys-SoCBM13 -> 2-naphthylalanyl-L-Lys-SoCBM13 + tRNA (a xylan binding domain with N-terminal Lys. Introduction of 1-naphthylalanine is more difficult than of 2-naphthylalanine) [Taki 2006]; 3-nitrotyrosyl-tRNA + L-Arg-casein -> 3-nitrotyrosyl-L-Arg-casein + tRNA [Taki 2006]; 3-nitrotyrosyl-tRNA + L-Lys-glutathione S-transferase -> 3-nitrotyrosyl-L-Lys-glutathione S-transferase + tRNA [Taki 2006]; 3-nitrotyrosyl-tRNA + L-Lys-SoCBM13 -> 3-nitrotyrosyl-L-Lys-SoCBM13 + tRNA (a xylan binding domain with N-terminal Lys) [Taki 2006]; L-leucyl-tRNA + REPGLCTWQSLR -> tRNA + LREPGLCTWQSLR (substrate peptide) [Ebhardt 2009]; L-phenylalanyl-tRNA + REPGLCTWQSLR -> tRNA + FREPGLCTWQSLR (substrate peptide) [Ebhardt 2009]; L-leucyl-tRNALeu + putrescine aminotransferase -> tRNALeu + L-leucyl-[putrescine aminotransferase] (posttranslationally modification of PATase to generate a primary N-degron) [Ninnis 2009]
Substrates and products in Escherichia coli: L-phenylalanyl-tRNA + putrescine aminotransferase -> tRNA + L-phenylalanyl-putrescine aminotransferase (posttranslationally modification of PATase to generate a primary N-degron) [Ninnis 2009]; L-phenylalanyl-tRNA + REPGLCTWQSLR -> t-RNA + FREPGLCTWQSLR [Fung 2011]; L-phenylalanyl-tRNA + KAC-acrydonylalanine -> tRNA + L-phenylalanyl-KAC-acrydonylalanine [Kawaguchi 2013]; L-phenylalanyl-tRNA + KPC-acrydonylalanine -> tRNA + L-phenylalanyl-KPC-acrydonylalanine [Kawaguchi 2013]; L-phenylalanyl-tRNA + KQC-acrydonylalanine -> tRNA + L-phenylalanyl-KQC-acrydonylalanine [Kawaguchi 2013]; L-phenylalanyl-tRNA + RGPCRAFI -> tRNA + L-phenylalanyl-RGPCRAFI [Kawaguchi 2013]; O-(2-fluoroethyl)- L-tyrosyl-tRNA + acceptor protein -> tRNA + O-(2-fluoroethyl)-L-tyrosyl-protein [Kawaguchi 2013]; L-leucyl-tRNALeu + protein -> tRNALeu + L-leucyl-[protein] (strongly preferred substrate) [Fung 2014b]; L-phenylalanyl-tRNAPhe + protein -> tRNAPhe + L-phenylalanyl-[protein] [Fung 2014b]; L-methionyl-tRNAMet is a very poor substrate [Fung 2014b]; L-phenylalanyl-tRNAPhe + N-terminal L-leucyl-[protein] -> tRNAPhe + N-terminal L-phenylalanyl-L-leucyl-[protein] [Taki 2015]; various non-natural amino acids as artificial substrates can be enzymatically introduced only at the basic N-terminus of any kind of acceptor peptides/proteins by using Escherichia coli leucyl/phenylalanyl-tRNA-protein transferase (L/F-transferase) without any engineering of its catalytic pocket. Extension of this L/F-transferase-mediated functionalization of peptides/proteins in combination with aminoacyl-tRNA synthetase (ARS) mutant. Fast enzymatic introduction of a positron emission tomography (PET) probe into acceptor peptides/proteins, it is site-specifically introduced at the basic N-terminus of the acceptors by using L/F-transferase in combination with aminoacyl-tRNA synthetase, namely the NEXT-A/PET reaction. Estimated from kinetic analysis, the transfer efficiency of O-(2-fluoromethyl)-L-tyrosine as an artificial amino acid PET probe mediated by the wild-type transferase is almost as good as that of the natural substrate, phenylalanine. About 90 % of Lys-Ala-7-amino-4-methylcoumarin peptide or of Lys-bradykinin peptide are labeled by O-(2-fluoromethyl)-L-tyrosine (FMT), the model protein Lys-SoCBM13 is also labeled by FMT [Taki 2015]; O-(2-fluoromethyl)-L-tyrosinyl-tRNA + N-terminal L-leucyl-[protein] -> tRNA + N-terminal O-(2-fluoromethyl)-L-tyrosinyl-L-leucyl-[protein] [Taki 2015]
Substrates and products in Escherichia coli: L-phenylalanyl-tRNAPhe + N-terminal L-arginyl-[protein] -> tRNAPhe + N-terminal L-phenylalanyl-L-arginyl-[protein] [Fung 2015]; L-phenylalanyl-tRNAPhe + N-terminal L-lysyl-[protein] -> tRNAPhe + N-terminal L-phenylalanyl-L-lysyl-[protein] [Fung 2015]; in vitro, the L/F transferase catalyzes the transfer of Leu or Phe (1° destabilizing) or Met (2° destabilizing) from an aminoacyl-tRNA to the N-terminus of a substrate protein bearing an N-terminal Arg or Lys (2° destabilizing) or Met (1° destabilizing) residue, substrate recognition and proposed mechanism for the generation of N-end rule substrates, structure-function relationship, overview. Design of an improved aminoacyl-tRNA substrate analogue [Fung 2015]
Metals and ions in Escherichia coli: K+ (monovalent cation required, stimulation of Leu transfer is somewhat greater than that of Phe) [Leibowitz 1969]; Na+ (requirement) [Leibowitz 1969]; NH4+ (monovalent cation required, stimulation of Leu transfer is somewhat greater than that of Phe) [Leibowitz 1969]; K+ (monovalent cation required, maximal activity is 0.15 M KCl for the transfer of Phe and 0.2 M for the transfer of Leu) [Leibowitz 1970]; no Mg2+-requirement [Leibowitz 1970]
Activators (+) in Escherichia coli: no increase of activity by addition of GTP [Kaji 1965a]; not dependent on added GTP or mRNA [Momose 1966]
Inhibitors (-) in Escherichia coli: CaCl2 (20 mM, 35% inhibition) [Leibowitz 1970]; Mg2+ (50 mM, 80% inhibition) [Leibowitz 1970]; MnCl2 (91% inhibition) [Leibowitz 1970]; puromycin (aminonucleoside derivative, which lacks the aminoacyl analogus structure, fails to inhibit the reaction) [Leibowitz 1970]; Arg (inhibition of alpha-S1-casein-dependent reaction) [Soffer 1973]; Arg-Ala (inhibition of alpha-S1-casein-dependent reaction) [Soffer 1973]; Arg-Arg (inhibition of alpha-S1-casein-dependent reaction) [Soffer 1973]; Arg-Asp (inhibition of alpha-S1-casein-dependent reaction) [Soffer 1973]; Arg-Glu (inhibition of alpha-S1-casein-dependent reaction) [Soffer 1973]; Arg-Gly (inhibition of alpha-S1-casein-dependent reaction) [Soffer 1973]; Arg-Gly-Gly (inhibition of alpha-S1-casein-dependent reaction) [Soffer 1973]; Arg-Leu (inhibition of alpha-S1-casein-dependent reaction) [Soffer 1973]; Arg-Lys (inhibition of alpha-S1-casein-dependent reaction) [Soffer 1973]; Arg-Phe (inhibition of alpha-S1-casein-dependent reaction) [Soffer 1973]; Arg-Tyr (inhibition of alpha-S1-casein-dependent reaction) [Soffer 1973]; Arg-Val (inhibition of alpha-S1-casein-dependent reaction) [Soffer 1973]; Arginine methyl ester (inhibition of alpha-S1-casein-dependent reaction) [Soffer 1973]; L-lysyl-L-serine (inhibition of alpha-S1-casein-dependent reaction) [Soffer 1973]; Lys (inhibition of alpha-S1-casein-dependent reaction) [Soffer 1973]; Lys-Ala (inhibition of alpha-S1-casein-dependent reaction) [Soffer 1973]; Lys-Ala-Ala (inhibition of alpha-S1-casein-dependent reaction) [Soffer 1973]; Lys-Glu (inhibition of alpha-S1-casein-dependent reaction) [Soffer 1973]; Lys-Gly [Soffer 1973]; Lys-Leu (inhibition of alpha-S1-casein-dependent reaction) [Soffer 1973]; Lys-Phe (inhibition of alpha-S1-casein-dependent reaction) [Soffer 1973]; Lys-Tyr-Thr (inhibition of alpha-S1-casein-dependent reaction) [Soffer 1973]; Lys-Val (inhibition of alpha-S1-casein-dependent reaction) [Soffer 1973]; puromycin [Abramochkin 1996, Kaji 1965a, Momose 1966, Fung 2014a]; ribonuclease [Kaji 1965a, Momose 1966]
Ki in Escherichia coli: 0.2 mM for Arg-Lys (inhibition of reaction with alphaS1-casein as acceptor) [Soffer 1973]; 0.4 mM for Arg-Arg (inhibition of reaction with alphaS1-casein as acceptor) [Soffer 1973]; 0.4 mM for Arg-Gly-Gly (inhibition of reaction with alphaS1-casein as acceptor) [Soffer 1973]; 1 mM for Arg-Val (inhibition of reaction with alphaS1-casein as acceptor) [Soffer 1973]; 1.3 mM for Arg-Gly (inhibition of reaction with alphaS1-casein as acceptor) [Soffer 1973]; 1.4 mM for Arg-Phe (inhibition of reaction with alphaS1-casein as acceptor) [Soffer 1973]; 1.5 mM for Arginine methyl ester (inhibition of reaction with alphaS1-casein as acceptor) [Soffer 1973]; 1.5 mM for Arg-Ala (inhibition of reaction with alphaS1-casein as acceptor) [Soffer 1973]; 1.6 mM for Arg-Tyr (inhibition of reaction with alphaS1-casein as acceptor) [Soffer 1973]; 3 mM for Lys-Ala-Ala (inhibition of reaction with alphaS1-casein as acceptor) [Soffer 1973]; 3.5 mM for Arg-Leu (inhibition of reaction with alphaS1-casein as acceptor) [Soffer 1973]; 3.6 mM for Lys-Ala (inhibition of reaction with alphaS1-casein as acceptor) [Soffer 1973]; 4 mM for Lys-Phe (inhibition of reaction with alphaS1-casein as acceptor) [Soffer 1973]; 4 mM for Lys-Val (inhibition of reaction with alphaS1-casein as acceptor) [Soffer 1973]; 6 mM for Lys-Gly (inhibition of reaction with alphaS1-casein as acceptor) [Soffer 1973]; 6 mM for Arg-Asp (inhibition of reaction with alphaS1-casein as acceptor) [Soffer 1973]; 6.3 mM for Lys-Tyr-Thr (inhibition of reaction with alphaS1-casein as acceptor) [Soffer 1973]; 7.5 mM for Arg-Glu (inhibition of reaction with alphaS1-casein as acceptor) [Soffer 1973]; 7.8 mM for Lys-Leu (inhibition of reaction with alphaS1-casein as acceptor) [Soffer 1973]; 10 mM for arginine (inhibition of reaction with alphaS1-casein as acceptor) [Soffer 1973]; 10 mM for Lys-Ser (inhibition of reaction with alphaS1-casein as acceptor) [Soffer 1973]; 15 mM for Lys-Glu (inhibition of reaction with alphaS1-casein as acceptor) [Soffer 1973]
KM in Escherichia coli: 2.2 mM for REPGLCTWQSLR (amino acid residue on the aminoacyl-tRNA(Phe) transferred to the peptide substrate, 4-azido phenylalanine, Km apparent) [Ebhardt 2009]; 3.2 mM for REPGLCTWQSLR (amino acid residue on the aminoacyl-tRNA(Phe) transferred to the peptide substrate, phenylalanine, Km apparent) [Ebhardt 2009]; 4.3 mM for REPGLCTWQSLR (amino acid residue on the aminoacyl-tRNA(Phe) transferred to the peptide substrate, 4-bromo phenylalanine, Km apparent) [Ebhardt 2009]; 18 mM for REPGLCTWQSLR (amino acid residue on the aminoacyl-tRNA(Phe) transferred to the peptide substrate, 4-acetyl-N-(tert-butoxycarbonyl)-L-phenylalanine, Km apparent) [Ebhardt 2009]; 0.0012 mM for KAC-acrydonylalanine (at pH 7.6 and 37°C) [Kawaguchi 2013]; 0.0051 mM for KQC-acrydonylalanine (at pH 7.6 and 37°C) [Kawaguchi 2013]; 0.011 mM for RGPCRAFI (at pH 7.6 and 37°C) [Kawaguchi 2013]; 0.021 mM for KPC-acrydonylalanine (at pH 7.6 and 37°C) [Kawaguchi 2013]; 0.002 mM for L-leucyl-tRNALeu (apparent value, at pH 9.0 and 37°C) [Fung 2014b]; 0.0033 mM for L-phenylalanyl-tRNAPhe (apparent value, at pH 9.0 and 37°C) [Fung 2014b]; steady-state kinetic analysis of L/F-transferase [Taki 2015]
kcat in Escherichia coli: 0.00183 s-1 for REPGLCTWQSLR (amino acid residue on the aminoacyl-tRNA(Phe) transferred to the peptide substrate, 4-azido phenylalanine, Kcat apparent) [Ebhardt 2009]; 0.00283 s-1 for REPGLCTWQSLR (amino acid residue on the aminoacyl-tRNA(Phe) transferred to the peptide substrate, 4-acetyl-N-(tert-butoxycarbonyl)-L-phenylalanine, Kcat apparent) [Ebhardt 2009]; 0.00333 s-1 for REPGLCTWQSLR (amino acid residue on the aminoacyl-tRNA(Phe) transferred to the peptide substrate, 4-bromo phenylalanine, Kcat apparent) [Ebhardt 2009]; 0.00367 s-1 for REPGLCTWQSLR (amino acid residue on the aminoacyl-tRNA(Phe) transferred to the peptide substrate, phenylalanine, Kcat apparent) [Ebhardt 2009]; 0.25 s-1 for KAC-acrydonylalanine (at pH 7.6 and 37°C) [Kawaguchi 2013]; 0.5 s-1 for KQC-acrydonylalanine (at pH 7.6 and 37°C) [Kawaguchi 2013]; 0.8 s-1 for KPC-acrydonylalanine (at pH 7.6 and 37°C) [Kawaguchi 2013]; 1 s-1 for RGPCRAFI (at pH 7.6 and 37°C) [Kawaguchi 2013]; 0.00052 s-1 for L-phenylalanyl-tRNAPhe (apparent value, at pH 9.0 and 37°C) [Fung 2014b]; 0.002 s-1 for L-leucyl-tRNALeu (apparent value, at pH 9.0 and 37°C) [Fung 2014b]
kcat/KM in Escherichia coli: 40 mM-1 s-1 for KPC-acrydonylalanine (at pH 7.6 and 37°C) [Kawaguchi 2013]; 96.7 mM-1 s-1 for KQC-acrydonylalanine (at pH 7.6 and 37°C) [Kawaguchi 2013]; 216.7 mM-1 s-1 for KAC-acrydonylalanine (at pH 7.6 and 37°C) [Kawaguchi 2013]; 916.7 mM-1 s-1 for RGPCRAFI (at pH 7.6 and 37°C) [Kawaguchi 2013]
Function in Escherichia coli: physiological function (regulated proteolysis, N-end rule pathway) [Ninnis 2009]; evolution (the enzyme belongs to the Dupli-GNAT superfamily and contains a GNAT-like domain) [Fung 2015]; metabolism (substrate specificity of aminoacyl tRNA protein transferase and Escherichia coli end rule, overview) [Fung 2015]; molecular mechanism of catalysis and substrate recognition, overview. The acceptor peptide mainly interacts with the domain I, while domain II is responsible for tRNA recognition [Fung 2015]; physiological function (all Escherichia coli proteins initiate with formyl-methionine. Upon proteolytic cleavage by exo- and/or endopeptidases, a neo-N-terminus is exposed which is categorized into primary destabilizing (1°, including Leu, Phe, Trp, and Tyr) and secondary destabilizing (2°, including Arg and Lys) residues. 2° Degrons are recognized by the L/F transferase, which posttranslationally adds a Leu or Phe (1°) destabilizing residue from an aminoacyl-tRNA to the N-terminus of a protein having an Arg or Lys (2°). The adaptor ClpS recognizes and binds to proteins with a 1° N-degron and delivers the tagged protein to the proteasome-like complex ClpAP, where the protein is unfolded by the AAA+ ATPase ClpA and degraded by the protease ClpP. Posttranslational non-ribosomal amino acid transfer mechanism of L/F transferase transferring the aminoacyl moiety of the 3' end of an aminoacyl-tRNA substrate to an acceptor substrate, overview. The alpha-amino group of the N-terminus of a substrate polypeptide acts as a nucleophile and attacks the amino acyl carbonyl group. Two catalytic residues, D186 and Q188, are actively involved in the catalytic transfer reaction. The general base Q188, first activated by D186 via an electron-relay system, attracts a proteon from the alpha-NH3+ group of the N-terminal Arg acceptor substrate peptide and facilitates the nucleophile attack on the carbonyl carbon of the aminoacyl-tRNA donor substrate) [Fung 2015]
Localisation in Escherichia coli: soluble [Leibowitz 1969, Leibowitz 1970, Soffer 1973, Deutch 1984, Scarpulla 1976, Momose 1966]; soluble (the amino-acid-incorporating system is independent of ribosomes) [Kaji 1965b]
Variants in Escherichia coli: D186A (inactive) [Fung 2011]; D186E (the mutation slightly reduces the reaction rate) [Fung 2011]; D186N (inactive) [Fung 2011]; M144A (the mutant exhibits about 9% activity compared to the wild type) [Fung 2011]; Q188A (the mutant exhibits about 8% activity compared to the wild type) [Fung 2011]; W111A (inactive) [Fung 2011]; W49A (the mutant exhibits about 10% activity compared to the wild type) [Fung 2011]
pH optimum in Escherichia coli: 7.6-8.2 (transfer of Leu) [Leibowitz 1970]; 8.2-8.6 (transfer of Phe) [Leibowitz 1970]; 7.5 (peptide bond formation assay) [Ebhardt 2009]
pH range in Escherichia coli: 7-9 (about 80% of maximal activity at pH 7.0 and 9.0) [Leibowitz 1970]
Temperature optimum in Escherichia coli: 37 °C (peptide bond formation assay) [Ebhardt 2009]; 37 °C (assay at) [Taki 2015]
Thermal stability in Escherichia coli: 60 °C (t1/2: 1.5 min, complete inactivation after 8.5 min) [Leibowitz 1970]
Stability in Escherichia coli: Stable to repeated freeze-thawing [Soffer 1973]
Storage in Escherichia coli: -20°C, stable for at least 2 months [Leibowitz 1970]; -20°C, stable for at least 6 months [Soffer 1973]; -20°C, stable for several months [Scarpulla 1976]; -20°C, stable for at least 1 month [Kaji 1965a]
Crystal structure in Escherichia coli: in complex with puromycin. The p-methoxybenzyl group of puromycin is accomodated in a highly hydrophobic pocket. Model of complex with tRNA and a substrate bearing an N-terminal Arg or Lys [Suto 2006]; 1.6 A resolution crystal structure [Dong 2007]; enzyme adopts a monomeric structure consisting of two domains that form a bilobate molecule. The n-terminal domain forms a small lobe with an unusual fold. The large C-terminal domain has a highly conserved fold. Comparison with bacterial peptidoglycan synthase FemX [Dong 2007]; crystal structures of the Escherichia coli LF-transferase complex with phenyalanyl adenosine (rA-Phe), with or without a short peptide bearing an N-terminal Arg residue. In the presence of both the donor and acceptor substrates, the peptide formation proceedes within the crystals, and the product peptide bearing Phe at the N terminus is retained on the LF-transferase [Watanabe 2007]; in complex with minimal substrate phenylalanyl adenosine inhibitor puromycin [Fung 2014a]
Cloning in Escherichia coli: into the vector pCA24N [Ebhardt 2009]
Purification in Escherichia coli: partial [Leibowitz 1969]; HisTrap column chromatography [Fung 2011]
Application in Escherichia coli: synthesis (use of enzyme to link non-natural amino acids to the N termini of target proteins through the use of tRNAPhes aminoacylated with various types of non-natural amino acids) [Taki 2006]; synthesis (leucyl/phenylalanyl(L/F)-tRNA-protein transferase mediates aminoacyl transfer of a nonnatural amino acid to the N-terminus of peptides and proteins and the bioorthogonal reactive group can be converted to a variety of functional groups) [Taki 2007]; analysis (a novel method to quantify L/F transferase activity by matrix assisted laser desorption/ionization time-of-flight mass spectrometry, MALDI-TOF, is reported) [Ebhardt 2009]
Substrates and products in Escherichia coli B / ATCC 11303: L-leucyl-tRNALeu + protein -> tRNALeu + L-leucyl-protein (acceptor protein: bovine serum albumin) [Leibowitz 1969, Leibowitz 1970]; L-phenylalanyl-tRNA + acceptor protein -> tRNA + L-phenylalanyl-protein [Leibowitz 1969, Soffer 1973, Scarpulla 1976]; L-leucyl-tRNALeu + protein -> tRNALeu + L-leucyl-protein (incorporation of Leu into the peptide linkage with the amino-terminal aspartic acid of albumin) [Leibowitz 1970]; L-phenylalanyl-tRNA + acceptor protein -> tRNA + L-phenylalanyl-protein (incorporation of Phe into the peptide linkage with the amino-terminal aspartic acid of albumin) [Leibowitz 1970]; L-leucyl-tRNALeu + protein -> tRNALeu + L-leucyl-protein (acceptor protein: alphaS1-casein) [Soffer 1973]; L-leucyl-tRNALeu + protein -> tRNALeu + L-leucyl-protein (all peptides containing a NH2-terminal L-Arg or Lys residue function as acceptor, however D-Arg-D-Val is inactive) [Soffer 1973]; L-leucyl-tRNALeu + protein -> tRNALeu + L-leucyl-protein (basic NH2-terminal is absolute determinant of specificity) [Soffer 1973, Scarpulla 1976]; L-phenylalanyl-tRNA + Lys-Ala-Ala -> Phe-Lys-Ala-Ala + tRNA [Soffer 1973]; L-leucyl-tRNALeu + protein -> tRNALeu + L-leucyl-protein (dipeptide specificity) [Scarpulla 1976]; L-methionyl-tRNA + acceptor protein -> tRNA + L-methionyl-protein (methionyl-tRNAmMet preferred to methionyl-tRNAfMet. Peptides containing a basic amino acid at the NH2-terminus function as acceptors) [Scarpulla 1976]

Enzyme: EC 2.3.2.6: lysine/arginine leucyltransferase.
Class: Transferases > Acyltransferases > Aminoacyltransferases
Synonyms: L/F transferase, L/F-transferase, leucyl, phenylalanine-tRNA-protein transferase, leucyl, phenylalanyl transfer ribonucleic acid-protein transferase, leucyl-phenylalanine-transfer ribonucleate-protein aminoacyltransferase, leucyl-phenylalanine-transfer ribonucleate-protein transferase, leucyl/phenylalanyl tRNA protein transferase, leucyl/phenylalanyl-tRNA protein transferase, leucyl/phenylalanyl-tRNA-protein transferase, leucyltransferase, LF-transferase, LFTR
MetaCyc pathways: N-end rule pathway I (prokaryotic)
Protein in Escherichia coli: B [Leibowitz 1969, Leibowitz 1970, Soffer 1973]; studied in [Deutch 1984, Abrahamochkin 1995, Abramochkin 1996, Ichetovkin 1997, Kaji 1965a, Kaji 1965b, Momose 1966, Taki 2006, Ebhardt 2009, Ninnis 2009, Kawaguchi 2013, Fung 2014a, Fung 2014b]; B; K12 strain W4977 and revertant strain R18 of mutant strain MS845 [Scarpulla 1976]; aat (P0A8P1) [Suto 2006, Dong 2007, Taki 2007, Watanabe 2007, Fung 2011, Taki 2015, Fung 2015]
Names used in Escherichia coli: L/F-transferase [Dong 2007, Ninnis 2009, Kawaguchi 2013, Taki 2015, Fung 2015]; leucyl/phenylalanyl-tRNA-protein transferase [Dong 2007, Ebhardt 2009, Ninnis 2009, Kawaguchi 2013]; leucyl/phenylalanyl-tRNA protein transferase [Watanabe 2007, Fung 2014b]; LF-transferase [Watanabe 2007]; L/F transferase [Ebhardt 2009, Fung 2011, Fung 2014a, Fung 2014b]; leucyltransferase [Ebhardt 2009]; LFTR [Ninnis 2009]; leucyl/phenylalanyl tRNA protein transferase [Fung 2011, Fung 2014a]; AAT [Taki 2015, Fung 2015]; L/F-tRNA-protein transferase [Taki 2015]; aminoacyl transferase [Fung 2015]; aminoacyl tRNA protein transferase [Fung 2015]; leucyl/phenylalaninyl tRNA protein transferase [Fung 2015]; R/K-transferase [Fung 2015]
Protein in Escherichia coli B / ATCC 11303: B [Leibowitz 1969, Leibowitz 1970, Soffer 1973, Scarpulla 1976]

References:
[Leibowitz 1969] Leibowitz, M.J.; Soffer, R.L. A soluble enzyme from Escherichia coli which catalyzes the transfer of leucine and phenylalanine from tRNA to acceptor proteins (1969), Biochem. Biophys. Res. Commun., 36, 47-53.
[Leibowitz 1970] Leibowitz, M.J.; Soffer, R.L. Enzymatic modification of proteins. 3. Purification and properties of a leucyl, phenylalanyl transfer ribonucleic acid protein transferase from Escherichia coli (1970), J. Biol. Chem., 245, 2066-2073.
[Soffer 1973] Soffer, R.L. Peptide acceptors in the leucine, phenylalanine transfer reaction (1973), J. Biol. Chem., 248, 8424-8428.
[Deutch 1984] Deutch, C.E. Aminoacyl-tRNA: protein transferases (1984), Methods Enzymol., 106, 198-205.
[Scarpulla 1976] Scarpulla, R.C.; Deutch, C.E.; Soffer, R.L. Transfer of methionyl residues by leucyl, phenylalanyl-tRNA-protein transferase (1976), Biochem. Biophys. Res. Commun., 71, 584-589.
[Abrahamochkin 1995] Abrahamochkin, G.; Shrader, T.E. The leucyl/phenylalanyl-tRNA-protein transferase. Overexpression and characterization of substrate recognition, domain structure, and secondary structure (1995), J. Biol. Chem., 270, 20621-20628.
[Abramochkin 1996] Abramochkin, G.; Shrader, T.E. Aminoacyl-tRNA recognition by the leucyl/phenylalanyl-tRNA-protein transferase (1996), J. Biol. Chem., 271, 22901-22907.
[Ichetovkin 1997] Ichetovkin, I.E.; Abramochkin, G.; Shrader, T.E. Substrate recognition by the leucyl/phenylalanyl-tRNA-protein transferase. Conservation within the enzyme family and localization to the trypsin-resistant domain (1997), J. Biol. Chem., 272, 33009-33014.
[Kaji 1965a] Kaji, A.; Kaji, H.; Novelli, G.D. Soluble amino acid-incorporating system. I. Preparation of the system and nature of the reaction (1965), J. Biol. Chem., 240, 1185-1191.
[Kaji 1965b] Kaji, A.; Kaji, H.; Novelli, G.D. Soluble amino acid-incorporating system. II. Soluble nature of the system and the characterization of the radioactive product (1965), J. Biol. Chem., 240, 1192-1197.
[Momose 1966] Momose, K.; Kaji, A. Soluble amino acid-incorporating system: III. Further studies on the product and its relation to the ribosomal system for incorporation (1966), J. Biol. Chem., 241, 3294-3207.
[Taki 2006] Taki, M.; Kuno, A.; Matoba, S.; Kobayashi, Y.; Futami, J.; Murakami, H.; Suga, H.; Taira, K.; Hasegawa, T.; Sisido, M. Leucyl/phenylalanyl-tRNA-protein transferase-mediated chemoenzymic coupling of N-terminal Arg/Lys units in post-translationally processed proteins with non-natural amino acids (2006), ChemBiochem, 7, 1676-1679.
[Suto 2006] Suto, K.; Shimizu, Y.; Watanabe, K.; Ueda, T.; Fukai, S.; Nureki, O.; Tomita, K. Crystal structures of leucyl/phenylalanyl-tRNA-protein transferase and its complex with an aminoacyl-tRNA analog (2006), EMBO J., 25, 5942-5950.
[Dong 2007] Dong, X.; Kato-Murayama, M.; Muramatsu, T.; Mori, H.; Shirouzu, M.; Bessho, Y.; Yokoyama, S. The crystal structure of leucyl/phenylalanyl-tRNA-protein transferase from Escherichia coli (2007), Protein Sci., 16, 528-534.
[Taki 2007] Taki, M.; Sisido, M. Leucyl/phenylalanyl(L/F)-tRNA-protein transferase-mediated aminoacyl transfer of a nonnatural amino acid to the N-terminus of peptides and proteins and subsequent functionalization by bioorthogonal reactions (2007), Biopolymers, 88, 263-271.
[Watanabe 2007] Watanabe, K.; Toh, Y.; Suto, K.; Shimizu, Y.; Oka, N.; Wada, T.; Tomita, K. Protein-based peptide-bond formation by aminoacyl-tRNA protein transferase (2007), Nature, 449, 867-871.
[Ebhardt 2009] Ebhardt, H.; Xu, Z.; Fung, A.; Fahlman, R. Quantification of the post-translational addition of amino acids to proteins by MALDI-TOF mass spectrometry (2009), Anal. Chem., 81, 1937-1943.
[Ninnis 2009] Ninnis, R.L.; Spall, S.K.; Talbo, G.H.; Truscott, K.N.; Dougan, D.A. Modification of PATase by L/F-transferase generates a ClpS-dependent N-end rule substrate in Escherichia coli (2009), EMBO J., 28, 1732-1744.
[Fung 2011] Fung, A.W.; Ebhardt, H.A.; Abeysundara, H.; Moore, J.; Xu, Z.; Fahlman, R.P. An alternative mechanism for the catalysis of peptide bond formation by L/F transferase: substrate binding and orientation (2011), J. Mol. Biol., 409, 617-629.
[Kawaguchi 2013] Kawaguchi, J.; Maejima, K.; Kuroiwa, H.; Taki, M. Kinetic analysis of the leucyl/phenylalanyl-tRNA-protein transferase with acceptor peptides possessing different N-terminal penultimate residues (2013), FEBS open bio, 3, 252-255.
[Fung 2014a] Fung, A.W.; Ebhardt, H.A.; Krishnakumar, K.S.; Moore, J.; Xu, Z.; Strazewski, P.; Fahlman, R.P. Probing the leucyl/phenylalanyl tRNA protein transferase active site with tRNA substrate analogues (2014), Protein Pept. Lett., 21, 603-614.
[Fung 2014b] Fung, A.W.; Leung, C.C.; Fahlman, R.P. The determination of tRNALeu recognition nucleotides for Escherichia coli L/F transferase (2014), RNA, 20, 1210-1222.
[Taki 2015] Taki, M.; Kuroiwa, H. Unexpectedly fast transfer of positron-emittable artificial substrate into N-terminus of peptide/protein mediated by wild-type L/F-tRNA-protein transferase (2015), Amino Acids, 47, 1279-1282 .
[Fung 2015] Fung, A.W.; Fahlman, R.P. The molecular basis for the post-translational addition of amino acids by L/F transferase in the N-end rule pathway (2015), Curr. Protein Pept. Sci., 16, 163-180 .